Pathway figure: Cancer Immunotherapy and Uveitis: Balancing Anti-Tumor Immunity and Ocular Autoimmunity
Paper: Cancer Immunotherapy and Uveitis: Balancing Anti-Tumor Immunity and Ocular Autoimmunity. Aditya Rali, et al. Int Ophthalmol Clin. ;62(3):49-63. PMC9245155, F2

Caption: Binding of BRAF inhibitors and MEK inhibitors creates blockade points in the MAPK pathway, inhibiting oncogenic signaling (i.e., reduced gene transcription, reduced cell growth and proliferation).
